Causal activity model. Organism: Danio rerio.

1. activity of tnfa [physical interaction: PMID 33989682]
   is causally upstream of or within protein homotrimerization [physical interaction: PMID 33989682]

Gene products: tnfa

Model: homotrimer enabled by tnfa (D.rerio)